Text mining of the figure suggests these Homo sapiens genes: ULK2, ATG13, UVRAG, ATG14, ATG3, ATG7, MTOR, ATG16L1, ATG5, ATG12, STX17, NBR1
Text mining of the figure suggests these Mus musculus genes: Ulk2, Atg13, Uvrag, Atg14, Atg3, Atg7, Mtor, Atg16l1, Atg5, Atg12, Stx17, Nbr1

Caption: The autophagy pathway and multiple stages can be inhibited. The autophagy pathway consists 5 steps. Intracellular membranes are prepared by initiation and vesicle nucleation to form AVs through the formation of PI3P on membranes. Next, LC3-I is conjugated to PE on emerging AVs. Subsequently, LC3 is docked with the cargo adapter so that the cargo can be loaded into the AVs. After AVs matures, it fuses with lysosomes to complete the degradation of cargo and the recycling of nutrients. Autophagy inhibitors are shown in green boxes.
Paper: Recent Advances of Autophagy in Non-Small Cell Lung Cancer: From Basic Mechanisms to Clinical Application. Weina Guo, et al. Front Oncol. 2022;12:861959. PMC9115384, F1
Pathway figure: Recent Advances of Autophagy in Non-Small Cell Lung Cancer: From Basic Mechanisms to Clinical Application
